Relations of Homo sapiens PANX3 in Comparative Toxicogenomics Database, through Pathway Commons
This database curates links between chemicals and genes. Its gene-to-gene pairs are inferred by rule, often only because both genes are linked to the same chemical, so the cited papers may not show a direct effect.

PANX3 has its expression controlled by PPARA [PMID 19710929].
PANX3 is affected by S-(1,2-dichlorovinyl)-L-cysteine [PMID 35811015]; aflatoxin B1 [PMID 27153756]; benzo[a]pyrene [PMID 27901495]; lipopolysaccharide [PMID 35811015]; pirinixic acid [PMID 19710929]; tebuconazole [PMID 30458266].